Regulated operon: lexA
Species: Bacillus subtilis 168
Database: DBTBS 4.1

Genes
Genes Synonyms Direction Genome position Function COG ID
lexA dinR - 1917639..1918256 COG1974KT

Operon evidence: upstream and downstream genes are on the opposite strand
Reference: Raymond-Denise A & Guillen N (1991)

Promoters

Binding factor Regulation Location Absolute position Binding seq.(cis-element) Experimental evidence
LexA Negative -44:-21 1918310..1918333 TTTTTCGAACCTATGTTTGTACTG Raymond-Denise A & Guillen N (1991): DB RG
Haijema BJ, et al. (1996): DB RG DP GS
Winterling KW, et al. (1998): GS FT
Au N, et al. (2005): GS AR DB
LexA Negative -72:-49 1918339..1918362 ATATACGAACAAACGTTTCTGTCA Raymond-Denise A & Guillen N (1991): DB RG
Haijema BJ, et al. (1996): DB RG DP GS
Winterling KW, et al. (1998): GS FT
Au N, et al. (2005): GS AR DB
LexA Negative -109:-86 1918376..1918399 CAACAGGAATGTTTGTTCGCATTT Raymond-Denise A & Guillen N (1991): DB RG
Haijema BJ, et al. (1996): DB RG DP GS
Winterling KW, et al. (1998): GS FT
Au N, et al. (2005): GS AR DB

Terminator

Terminator sequence Absolute position Position from stop codon Free energy [kcal/mol] Downstream of
AATAACCCCCTCTTCCTTTACGGAGAGGGGGTTTGTTGTTCAAAAA
     >>>>>>>>>>>     <<<<<<<<<<
1917584..1917609
30..55
-19.9
lexA
